Organism: Zea mays
Source: GreenCells
Tissue: ears

Published markers (1):
- Zm00001d025944:  -; https://doi.org/10.1016/j.devcel.2020.12.015

Cell type: Determinate lateral organ, ears
